Tmem132a (MGI:MGI:2147810)
Organism: Mus musculus
Type: Gene Ontology causal activity model

Annotated activities:
- Tmem132a acts causally upstream of or within positive regulation of Wnt protein secretion (input Wnt3a) [PMID 33324648]
- Tmem132a acts causally upstream of or within positive regulation of Wnt protein secretion (input Wnt5a) [PMID 33324648]
- Tmem132a acts causally upstream of or within positive regulation of Wnt signaling pathway [PMID 33324648]
- Tmem132a acts causally upstream of or within negative regulation of protein catabolic process (input Wnt3a; input Wnt5a) [PMID 33324648]
- Tmem132a acts causally upstream of or within positive regulation of protein binding [PMID 33324648]
- Tmem132a has protein binding; input Wls [PMID 33324648]
- Tmem132a has protein homodimerization activity; input Tmem132a [PMID 33324648]
Other statements:
- Tmem132a (located in endoplasmic reticulum) [PMID 33324648]
- Tmem132a (located in plasma membrane) [PMID 33324648]